Enzyme: Deleted entry
EC 2.4.1.107
Class: Transferases > Glycosyltransferases > Hexosyltransferases

Comment:
  Deleted entry: UDP-glucuronate-testosterone glucuronosyltransferase. Now included with EC 2.4.1.17, glucuronosyltransferase

History:
  EC 2.4.1.107 created 1983, deleted 1984
